Causal activity model. Organism: Danio rerio.

1. activity of bach2a
   is causally upstream of step 2 (vegfc activity) [PMID 32132179]
2. activity of vegfc
   regulates step 4 (lymphangiogenesis) [PMID 32132179]; step 3 (angiogenesis) [PMID 32132179]
3. angiogenesis
   occurs in: primordial hindbrain channel
4. lymphangiogenesis
   occurs in: thoracic duct

Gene products: bach2a, vegfc

Model: ZDB-PUB-200307-2 bach2a regulates angiogenesis, lymphangiogenesis via vegfc